Dendritic cells resting
Homo sapiens, LM22 leukocyte signature matrix

Signature genes expressed highest in this cell type (22):
- TREM2 (triggering receptor expressed on myeloid cells 2)
- ALOX15 (arachidonate 15-lipoxygenase)
- CD1C (CD1c molecule)
- CD1E (CD1e molecule)
- CD1B (CD1b molecule)
- MMP12 (matrix metallopeptidase 12)
- CD1A (CD1a molecule)
- FCER2 (Fc epsilon receptor II)
- FPR3 (formyl peptide receptor 3)
- HLA-DQA1 (major histocompatibility complex, class II, DQ alpha 1)
- GSTT1 (glutathione S-transferase theta 1)
- FZD2 (frizzled class receptor 2)
- SCN9A (sodium voltage-gated channel alpha subunit 9)
- ACP5 (acid phosphatase 5, tartrate resistant)
- GASK1B (golgi associated kinase 1B)
- SLAMF8 (SLAM family member 8)
- C1orf54 (chromosome 1 open reading frame 54)
- DHRS11 (dehydrogenase/reductase 11)
- EGR2 (early growth response 2)
- RNASE6 (ribonuclease A family member 6)
- FLVCR2 (FLVCR choline and putative heme transporter 2)
- PPFIBP1 (PPFIB scaffold protein 1)
